Possible Homo sapiens genes, matched automatically to the figure's text: DPYSL3, MMP9, MMP15, MMP16, MMP17, MMP19, MMP24, MMP28, MMP21, MMP1, MMP2, MMP3, MMP7, MMP8, MMP10, MMP11, MMP12, MMP13, MMP14, MMP23B, MMP20, MMP27, MMP25, PARP1, PARP2, PARP3, TIPARP, PARP6, PARP8, PARP10, PARP15, PARP4, TNKS, PARP14, PARP16, PARP11, PARP12, TNKS2, PARP9

Caption: Radiation-mediated CRMP4 downregulation inhibits the mitochondrial membrane depolarization followed by apoptosis induction. Radiation- or Ca2+ ionophore A23187-mediated improper intracellular Ca2+ influx collapses the cellular Ca2+-mediated pathway followed by MMP depolarization. Apoptosis resulting from radiation or A23187 treatment is diminished by CRMP4-deficiency and low levels of the intracellular Ca2+ chelator, BAPTA-AM (<5 µM). Conversly, significant cell death can be triggered by CRMP4-deficiency and a high dose of BAPTA-AM (>10 µM). This suggests that CRMP4 plays an important role in the Ca2+-mediated cell death pathway. CRMP4, collapsin response mediator protein 4; MMP, mitochondrial membrane potential; PARP, polyADP-ribose polymerase; IR, ionizing radiation.
Paper: Collapsin response mediator protein 4 enhances the radiosensitivity of colon cancer cells through calcium-mediated cell signaling. Sang Yoon Park, et al. Oncol Rep. 2021 Apr;45(4):6. PMC7877015, F7
Pathway figure: Radiation-mediated CRMP4 downregulation inhibits the mitochondrial membrane depolarization followed by apoptosis induction
